Apoptosis leads to Disruption, neurotransmitter release
Key event relationship 3251, AOP-Wiki
Upstream event: Apoptosis
Downstream event: Disruption, neurotransmitter release

Part of:
- Binding and activation of GPER leading to learning and memory impairments (AOP 535)